Mechanisms by which benzo(a)pyrene-induced carcinogenesis in the lungs occur can be assessed through multiple possible pathways
Targeting aryl hydrocarbon receptor to prevent cancer in barrier organs. Francoise Congues, et al. Biochem Pharmacol. 2024 May 24;223(NA). PMC11144369, F3

Benzo (a)pyrene (BaP) is metabolically activated through oxidation by CYP1A1, yielding the highly mutagenic and reactive metabolite, BPDE [155]. Production of B(a)P – o - quinones, B(a)P - radical species, and B(a)P – diol - epoxides, like BPDE, can create DNA damage by forming covalent BPDE-DNA adducts, contributing towards mutagenesis [55,66,67].Quinone compounds, converted from BaP by CYP1A1, produce ROS which causes oxidative stress-induced oxidative DNA damage as well as random lipid peroxidation, inflicting direct genomic instability [157,158,159]. Oxidative stress caused by elevated ROS levels activate NF-κB, stimulating a pulmonary inflammatory cascade by inducing transcription of proinflammatory genes [160]. Neutrophil cell proliferation at these sites of inflammation can occur due to high cytosolic PCNA levels expressed [162]. Oxidative stress-induced Nrf2 activation can also lead to greater proliferation and also anti-apoptotic gene expression, both attributes of lung carcinogenesis [163]. (Created with BioRender.com)
